Category: Mitochondria;Nuclear bodies;Nucleoplasm
Organism: Homo sapiens
Source: HPA subcellular, main location

Members (2):
1. INTS14, PUS10